Peptidoglycan biosynthesis in an organism that the file does not name
Subsystem of OptFlux repository model iMF721, a genome-scale metabolic model of an organism that the file does not name. It holds 7 reactions and 6 genes.
The model file names no subsystems; reactions are grouped by the subsystem or pathway that their identifiers have in BiGG, VMH, KEGG or MetaCyc, so a group may be only a fragment of its pathway.

1. Undecaprenyl-diphosphate phosphohydrolase (rxn03901), EC 3.6.1.27
   H2O + Bactoprenyl diphosphate => Phosphate + H+ + Undecaprenylphosphate  (cytosol)
   Genes: PSHAb0269 and PSHAa2300

2. UDPMurAc(oyl-L-Ala-D-gamma-Glu-L-Lys-D-Ala-D-Ala):undecaprenyl- (rxn03904), EC 2.7.8.13
   Undecaprenylphosphate + UDP-N-acetylmuramoyl-L-alanyl-D-glutamyl-6-carboxy-L-lysyl-D-alanyl- D-alanine <=> UMP + Undecaprenyl-diphospho-N-acetylmuramoyl-L-alanyl-D-glutamyl-meso-2-6-diaminopimeloyl-D-alanyl-D-alanine  (cytosol)
   Genes: PSHAa2507

3. UDPMurAc(oyl-L-Ala-D-gamma-Glu-L-Lys-D-Ala-D-Ala):undecaprenyl- (rxn03903), EC 2.7.8.13
   Undecaprenylphosphate + UDPMurAc(oyl-L-Ala-D-gamma-Glu-L-Lys-D-Ala-D-Ala) <=> UMP + MurAc(oyl-L-Ala-D-gamma-Glu-L-Lys-D-Ala-D-Ala)-diphospho- undecaprenol  (cytosol)
   Genes: PSHAa2507

4. UDP-N-acetylglucosamine-N-acetylmuramyl-(pentapeptide)pyrophosphoryl-undecaprenol N-acetylglucosamine transferase (rxn03933), EC 2.4.1.227
   UDP-N-acetylglucosamine + MurAc(oyl-L-Ala-D-gamma-Glu-L-Lys-D-Ala-D-Ala)-diphospho- undecaprenol <=> UDP + Undecaprenyl-diphospho-N-acetylmuramoyl-(N-acetylglucosamine)-L-alanyl-gamma-D-glutamyl-L-lysyl-D-alanyl-D-alanine  (cytosol)
   Genes: PSHAa2504

5. Undecaprenyl-diphospho-N-acetylmuramoyl-(N-acetylglucosamine)- (rxn03407), EC 6.3.1.2
   ATP + NH3 + Undecaprenyl-diphospho-N-acetylmuramoyl-(N-acetylglucosamine)-L-alanyl-gamma-D-glutamyl-L-lysyl-D-alanyl-D-alanine => ADP + Phosphate + H+ + Undecaprenyl-diphospho-N-acetylmuramoyl-(N-acetylglucosamine)-L-alanyl-D-isoglutaminyl-L-lysyl-D-alanyl-D-alanine  (cytosol)
   Genes: PSHAa0166

6. UDP-N-acetylglucosamine-N-acetylmuramyl-(pentcpd03557ptide)pyrophosphoryl-undecaprenol N-acetylglucosamine transferase (rxn03408), EC 2.4.1.227
   UDP-N-acetylglucosamine + Undecaprenyl-diphospho-N-acetylmuramoyl-L-alanyl-D-glutamyl-meso-2-6-diaminopimeloyl-D-alanyl-D-alanine <=> UDP + Undecaprenyl-diphospho-N-acetylmuramoyl--N-acetylglucosamine-L-ala-D-glu-meso-2-6-diaminopimeloyl-D-ala-D-ala  (cytosol)
   Genes: PSHAa2504

7. UDP-N-acetylmuramoyl-L-alanyl-D-glutamyl-L-lysine:alanyl-D-alanine (rxn03141), EC 6.3.2.10
   ATP + Ala-Ala + UDP-N-acetylmuramoyl-L-alanyl-gamma-D-glutamyl-L-lysine <=> ADP + H+ + Phosphate + UDPMurAc(oyl-L-Ala-D-gamma-Glu-L-Lys-D-Ala-D-Ala)  (cytosol)
   Genes: PSHAa2508

Genes: PSHAa0166, PSHAa2507, PSHAb0269, PSHAa2300, PSHAa2504, PSHAa2508